Acinetobacter phage homing endonuclease
KEGG ortholog K27653

## Functional classification
* KEGG Orthology (KO) > Not Included in Pathway or Brite > Unclassified: genetic information processing > Viral proteins
